Relations of Homo sapiens ZSCAN5A in PhosphoSitePlus, through Pathway Commons

ZSCAN5A has its phosphorylation controlled by ATR [PMID 18077418].